Pathway: glycerol degradation via glycerol kinase pathway
Organism: Burkholderia orbicola (strain MC0-3)

Class: Polyol metabolism

Sub-pathway: sn-glycerol 3-phosphate from glycerol
Step 1 of 1: Glycerol kinase, gene glpK (Bcenmc03_2707), UniProt B1JY43, EC 2.7.1.30
  glycerol + ATP = sn-glycerol 3-phosphate + ADP + H(+) [RHEA:21644]
  Regulation: Inhibited by fructose 1,6-bisphosphate (FBP).
  Evidence for the pathway: by sequence model
